# Snr1 (Snf5-related 1)

Organism: Drosophila melanogaster
Source: DroID transcription factor to gene interactions

Targets from modENCODE-24-JAN-11 (295):
Abcd1, abs, Actn, AlkB, Amun, Ank, anne, Arf4, ArgRS, Arl4, Arp10, asl, Atg13, Atg9, atms, ATPsynbeta, Bdbt, beta-PheRS, bin3, BORCS5, bowl, Bx, Cadps, Cals, CaMKI,
cana, car, Catsup, CCT3, Cdc27, Cdk12, CDK2AP1, Cep164, cg, CG10286, CG10324, CG10395, CG10417, CG10465, CG10492, CG11076, CG11791, CG12384, CG12605, CG12713, CG13029, CG13377, CG1344, CG13551, CG1416,
CG14434, CG14464, CG14641, CG14647, CG15602, CG15739, CG15916, CG17327, CG17490, CG17683, CG17715, CG17883, CG2604, CG30291, CG3107, CG31998, CG32017, CG32640, CG32982, CG33217, CG33695, CG3651, CG3702, CG40045, CG40439,
CG4239, CG42724, CG5639, CG6398, CG6425, CG6638, CG6961, CG7065, CG7322, CG7386, CG7518, CG7747, CG7879, CG8478, CG8578, CG8778, CG8924, CG9662, CG9776, CG9784, CG9853, CG9992, Chd3, cindr, CkIIbeta,
Clamp, cmet, cpa, CR10102, Crk, crn, cta, Ctl2, Cul2, CycD, CycK, D19A, D19B, d4, da, Dap160, Diap1, DIP1, Dlc90F, Dlip2, Drep2, Dyrk3, eEF1delta, eIF5, Elys,
Eph, Ephrin, ERp60, exd, Exo84, ey, FBgn0000556, FBgn0031912, FBgn0039450, FBgn0044510, FBgn0086899, FBgn0259247, FBgn0259979, FBgn0261606, Fis1, FoxK, frj, fs(1)K10, fsd, Gbeta13F, Gdi, GIIIspla2, Gmppb, Gorab, Gprk1,
Graf, Grip84, gro, gw, Gyf, Hap40, Hcf, hiw, hpRNA:CR32207, hrm, Hsc70-4, Hus1-like, Ice1, ifc, inaE, IntS3, ix, kel, Kif3C, kirre, kis, Klp10A, ksh, kune, kz,
l(2)k10201, l(3)05822, LamC, Lis-1, loaf, MED1, MED26, meso18E, Mgtor, mor, mRpL3, mRpS25, MSBP, mthl1, mud, Myb, myo, Naus, ND-20, ND-49, ND-B18, nej, Nipped-A, Nipped-B, nmdyn-D6,
Non1, Not3, Nubpl, Nup107, Nup153, Nup35, ORMDL, ova, Patsas, Pde8, Pdk1, Pex13, Pfrx, pho, pie, Pino, PIP4K, Pis, PlexA, PlexB, PMCA, PolQ, Ppa, Prosalpha2, pths,
Ptp99A, Ptpa, Ptx1, pyd, Rab11, Ranbp16, Ranbp21, Rchy1, rdgBbeta, Reph, retm, Rip11, Rnf11, Rph, rpk, RpL10, RpL38, RpL40, RpL5, RpS3A, Rrp47, S6KL, SAK, shg, sl,
Slc25A46a, Slip1, Slmap, smid, SMSr, Snap24, SNRPG, sordd1, sordd2, Spf30, Spf45, step, sti, Stim, Stlk, stwl, Sur-8, sxc, tay, tefu, Tfb1, TfIIS, ThrRS, Tif-IA, Tmep,
Traf6, tral, TSG101, Tsp42Ed, Tsp42Ee, Usp1, Usp39, Utx, Vha16-1, Vha16-5, vir, vlc, Vps11, Vps2, Wdfy2, yem, zf30C, Zip102B, ZnT49B, Zyx
